MNXR186877: reaction in the MetaNetX namespace

Reaction: CO2 [side 1] + acetate [side 1] + Na(+) [side 2] = H(+) [side 1] + Na(+) [side 1] + malonate [side 1]
Mass and charge balanced. Transport between compartments.
EC numbers: 7.2.4.d

The same reaction in each source database:
- ModelSEED rxn46442: H+ [inside] + Malonate [inside] + Na+ [inside] = CO2 [inside] + Acetate [inside] + Na+ [outside]
